# DNA sulfur modification protein DndC
KEGG ortholog K19170
Symbol: dndC

[Functional classification]
- KEGG Orthology (KO) > Brite Hierarchies > Protein families: signaling and cellular processes > Prokaryotic defense system
- Prokaryotic defense system > DNA phosphothiolation system > Sulfur modification proteins

[Cross-references]
- COG: COG0175

[References]
- Xu T et al. DNA phosphorothioation in Streptomyces lividans: mutational analysis of the dnd locus. BMC Microbiol 9:41 (2009) doi:10.1186/1471-2180-9-41
